Automatic matches of the figure's words to Homo sapiens gene names (unchecked): CRX, RORA, RXRG, RORB, SALL3, OTX2, NR2E3, NR2E1, PIAS3

Caption: Nuclear receptors and photoreceptor differentiation in mice. Nuclear receptors (genes in blue type) act at several early and later stages of photoreceptor differentiation. In a current model of photoreceptor differentiation, multipotent, proliferative progenitors produce photoreceptor precursors under the control of Otx2 homeodomain factor and other poorly understood factors. These photoreceptor precursors are directed to a rod fate by leucine zipper factor NRL and nuclear receptors RORβ and NR2E3. If the NRL-NR2E3 pathway fails to reach a threshold of activity, the precursor becomes a cone by default. In cones, TRβ2 induces M opsin and suppresses S opsin, depending on thyroid hormone levels and location of the cone on the retina. In the absence of NRL or TRβ2, a photoreceptor precursor differentiates by default as an S cone. Many other factors cooperate to promote photoreceptor differentiation, including transcriptional cofactors, local extracellular signaling factors, and systemic hormonal and vitamin signals. Levels of RA and thyroid hormone can be regulated within the retina by ligand-metabolizing enzymes. Note: 1) Gene locations indicate stages where functions are reported, not necessarily where a gene is first expressed; 2) Expression patterns at early stages are not precisely defined for all genes; some genes may be expressed in dividing progenitor cells and/or early postmitotic cells; 3) Some genes may act at several stages in a cell lineage.
Paper: Minireview: The Role of Nuclear Receptors in Photoreceptor Differentiation and Disease. Douglas Forrest, et al. Mol Endocrinol. 2012 Jun;26(6):905-915. PMC3355540, F2
Pathway figure: Nuclear receptors and photoreceptor differentiation in mice
